7,8-dihydroneopterin triphosphate biosynthesis in Burkholderia thailandensis (strain ATCC 700388 / DSM 13276 / CCUG 48851 / CIP 106301 / E264)

Class: Cofactor biosynthesis

Sub-pathway: 7,8-dihydroneopterin triphosphate from GTP
Step 1 of 1: GTP cyclohydrolase FolE2, gene folE2 (BTH_II0615), UniProt Q2T7N4, EC 3.5.4.16
  GTP + H2O = 7,8-dihydroneopterin 3'-triphosphate + formate + H(+) [RHEA:17473]
  Evidence for the pathway: by sequence model
